Lysine biosynthesis in Zymomonas mobilis
Subsystem of Zymomonas mobilis ZM4 (BioModels BIOMD0000001088), a genome-scale metabolic model of Zymomonas mobilis. It holds 14 reactions and 13 genes.
The model assigns no subsystems; reactions are grouped by the KEGG pathway of their KEGG reaction, so a group may be only a fragment of its pathway.

- NAD+; NAD; Nicotinamide adenine dinucleotide; DPN; Diphosphopyridine nucleotide; Nadide; beta-NAD+ + L-Homoserine; 2-Amino-4-hydroxybutyric acid ⇌ NADH; DPNH; Reduced nicotinamide adenine dinucleotide + H+;Hydron + L-Aspartate 4-semialdehyde; Aspartate beta-semialdehyde; L-Aspartic 4-semialdehyde in the cytoplasm. homoserine dehydrogenase (EC 1.1.1.3), encoded by Q5NQ98. KEGG R01773; MetaNetX MNXR100735.
- H2O;Water + NAD+; NAD; Nicotinamide adenine dinucleotide; DPN; Diphosphopyridine nucleotide; Nadide; beta-NAD+ + 2,3,4,5-Tetrahydrodipicolinate; delta1-Piperidine-2,6-dicarboxylate; L-2,3,4,5-Tetrahydrodipicolinate; (S)-2,3,4,5-Tetrahydropyridine-2,6-dicarboxylate ⇌ NADH; DPNH; Reduced nicotinamide adenine dinucleotide + H+;Hydron + (2S,4S)-4-Hydroxy-2,3,4,5-tetrahydrodipicolinate; (2S,4S)-4-Hydroxy-2,3,4,5-tetrahydropyridine-2,6-dicarboxylate; HTPA in the cytoplasm. 4-hydroxy-tetrahydrodipicolinate reductase (EC 1.17.1.8), encoded by Q5NPM9. KEGG R04198; MetaNetX MNXR142019.
- NADP+; NADP; Nicotinamide adenine dinucleotide phosphate; beta-Nicotinamide adenine dinucleotide phosphate; TPN; Triphosphopyridine nucleotide; beta-NADP+ + L-Homoserine; 2-Amino-4-hydroxybutyric acid ⇌ NADPH; TPNH; Reduced nicotinamide adenine dinucleotide phosphate + H+;Hydron + L-Aspartate 4-semialdehyde; Aspartate beta-semialdehyde; L-Aspartic 4-semialdehyde in the cytoplasm. homoserine dehydrogenase (EC 1.1.1.3), encoded by Q5NQ98. KEGG R01775; MetaNetX MNXR100734.
- NADPH; TPNH; Reduced nicotinamide adenine dinucleotide phosphate + H+;Hydron + 4-Phospho-L-aspartate; L-4-Aspartyl phosphate → NADP+; NADP; Nicotinamide adenine dinucleotide phosphate; beta-Nicotinamide adenine dinucleotide phosphate; TPN; Triphosphopyridine nucleotide; beta-NADP+ + Orthophosphate; Phosphate; Phosphoric acid; Orthophosphoric acid + L-Aspartate 4-semialdehyde; Aspartate beta-semialdehyde; L-Aspartic 4-semialdehyde in the cytoplasm. aspartate-semialdehyde dehydrogenase (EC 1.2.1.11), encoded by Q5NMM9. KEGG R02291; MetaNetX MNXR96039.
- H2O;Water + NADP+; NADP; Nicotinamide adenine dinucleotide phosphate; beta-Nicotinamide adenine dinucleotide phosphate; TPN; Triphosphopyridine nucleotide; beta-NADP+ + 2,3,4,5-Tetrahydrodipicolinate; delta1-Piperidine-2,6-dicarboxylate; L-2,3,4,5-Tetrahydrodipicolinate; (S)-2,3,4,5-Tetrahydropyridine-2,6-dicarboxylate ⇌ NADPH; TPNH; Reduced nicotinamide adenine dinucleotide phosphate + H+;Hydron + (2S,4S)-4-Hydroxy-2,3,4,5-tetrahydrodipicolinate; (2S,4S)-4-Hydroxy-2,3,4,5-tetrahydropyridine-2,6-dicarboxylate; HTPA in the cytoplasm. 4-hydroxy-tetrahydrodipicolinate reductase (EC 1.17.1.8), encoded by Q5NPM9. KEGG R04199; MetaNetX MNXR142020.
- H+;Hydron + meso-2,6-Diaminoheptanedioate; meso-2,6-Diaminopimelate; meso-2,6-Diaminopimelic acid; meso-Diaminoheptanedioate → CO2; Carbon dioxide + L-Lysine; Lysine acid; 2,6-Diaminohexanoic acid in the cytoplasm. diaminopimelate decarboxylase UDP-N-acetylmuramoylalanyl-D- (EC 4.1.1.20), encoded by Q9Z661. KEGG R00451; MetaNetX MNXR97141.
- Pyruvate; Pyruvic acid; 2-Oxopropanoate; 2-Oxopropanoic acid; Pyroracemic acid + L-Aspartate 4-semialdehyde; Aspartate beta-semialdehyde; L-Aspartic 4-semialdehyde → H2O;Water + H+;Hydron + (2S,4S)-4-Hydroxy-2,3,4,5-tetrahydrodipicolinate; (2S,4S)-4-Hydroxy-2,3,4,5-tetrahydropyridine-2,6-dicarboxylate; HTPA in the cytoplasm. 4-hydroxy-tetrahydrodipicolinate synthase (EC 4.3.3.7), encoded by Q5NLD3 or Q5NPL6. KEGG R10147; MetaNetX MNXR00000.
- H2O;Water + Succinyl-CoA; Succinyl coenzyme A + 2,3,4,5-Tetrahydrodipicolinate; delta1-Piperidine-2,6-dicarboxylate; L-2,3,4,5-Tetrahydrodipicolinate; (S)-2,3,4,5-Tetrahydropyridine-2,6-dicarboxylate → CoA; Coenzyme A; CoA-SH + N-Succinyl-2-L-amino-6-oxoheptanedioate; N-Succinyl-L-2-amino-6-oxoheptanedioate; N-Succinyl-L-2-amino-6-oxopimelate; N-Succinyl-2-amino-6-oxo-L-pimelic acid; N-Succinyl-epsilon-keto-L-aminopimelic acid; (S)-2-(Succinylamino)-6-oxoheptanedioate in the cytoplasm. 2,3,4,5-tetrahydropyridine-2- carboxylate N-succinyltransferase (EC 2.3.1.117), encoded by Q5NQF0. KEGG R04365; MetaNetX MNXR104806.
- 2-Oxoglutarate; Oxoglutaric acid; 2-Ketoglutaric acid; alpha-Ketoglutaric acid + N-Succinyl-LL-2,6-diaminoheptanedioate; N-Succinyl-LL-2,6-diaminopimelate; N-Succinyl-L-2,6-diaminoheptanedioate; N-Succinyl-L-2,6-diaminopimelate ⇌ L-Glutamate; L-Glutamic acid; L-Glutaminic acid; Glutamate + N-Succinyl-2-L-amino-6-oxoheptanedioate; N-Succinyl-L-2-amino-6-oxoheptanedioate; N-Succinyl-L-2-amino-6-oxopimelate; N-Succinyl-2-amino-6-oxo-L-pimelic acid; N-Succinyl-epsilon-keto-L-aminopimelic acid; (S)-2-(Succinylamino)-6-oxoheptanedioate in the cytoplasm. acetylornithine AND N-succinyldiaminopimelate aminotransferase (EC 2.6.1.17), encoded by Q5NQH2. KEGG R04475; MetaNetX MNXR104301.
- H2O;Water + N-Succinyl-LL-2,6-diaminoheptanedioate; N-Succinyl-LL-2,6-diaminopimelate; N-Succinyl-L-2,6-diaminoheptanedioate; N-Succinyl-L-2,6-diaminopimelate → Succinate; Succinic acid; Butanedionic acid; Ethylenesuccinic acid + LL-2,6-Diaminoheptanedioate; LL-2,6-Diaminopimelate; LL-2,6-Diaminopimelic acid in the cytoplasm. succinyl-diaminopimelate desuccinylase (EC 3.5.1.18), encoded by Q5NM04. KEGG R02734; MetaNetX MNXR104300.
- LL-2,6-Diaminoheptanedioate; LL-2,6-Diaminopimelate; LL-2,6-Diaminopimelic acid ⇌ meso-2,6-Diaminoheptanedioate; meso-2,6-Diaminopimelate; meso-2,6-Diaminopimelic acid; meso-Diaminoheptanedioate in the cytoplasm. diaminopimelate epimerase (EC 5.1.1.7), encoded by Q5NNL4. KEGG R02735; MetaNetX MNXR97143.
- ATP; Adenosine 5'-triphosphate + meso-2,6-Diaminoheptanedioate; meso-2,6-Diaminopimelate; meso-2,6-Diaminopimelic acid; meso-Diaminoheptanedioate + UDP-N-acetylmuramoyl-L-alanyl-D-glutamate; UDP-N-acetyl-alpha-D-muramoyl-L-alanyl-D-glutamate → ADP; Adenosine 5'-diphosphate + Orthophosphate; Phosphate; Phosphoric acid; Orthophosphoric acid + H+;Hydron + UDP-N-acetylmuramoyl-L-alanyl-gamma-D-glutamyl-meso-2,6-diaminopimelate; UDP-N-acetylmuramoyl-L-alanyl-gamma-D-glutamyl-meso-2,6-diaminoheptanedioate; UDP-N-acetyl-alpha-D-muramoyl-L-alanyl-gamma-D-glutamyl-meso-2,6-diaminoheptanedioate; UDP-N-acetylmuramoyl-L-alanyl-D-gamma-glutamyl-meso-2,6-diaminopimelate; UDP-N-acetylmuramoyl-L-alanyl-D-gamma-glutamyl-meso-2,6-diamino-heptanedioate in the cytoplasm. glutamate-2,6-diaminopimelate ligase (EC 6.3.2.13), encoded by Q9RNM2. KEGG R02788; MetaNetX MNXR138890.
- ATP; Adenosine 5'-triphosphate + D-Alanyl-D-alanine; D-Ala-D-Ala + UDP-N-acetylmuramoyl-L-alanyl-gamma-D-glutamyl-meso-2,6-diaminopimelate; UDP-N-acetylmuramoyl-L-alanyl-gamma-D-glutamyl-meso-2,6-diaminoheptanedioate; UDP-N-acetyl-alpha-D-muramoyl-L-alanyl-gamma-D-glutamyl-meso-2,6-diaminoheptanedioate; UDP-N-acetylmuramoyl-L-alanyl-D-gamma-glutamyl-meso-2,6-diaminopimelate; UDP-N-acetylmuramoyl-L-alanyl-D-gamma-glutamyl-meso-2,6-diamino-heptanedioate → ADP; Adenosine 5'-diphosphate + Orthophosphate; Phosphate; Phosphoric acid; Orthophosphoric acid + H+;Hydron + UDP-N-acetylmuramoyl-L-alanyl-D-glutamyl-6-carboxy-L-lysyl-D-alanyl-D-alanine; UDP-N-acetylmuramoyl-L-alanyl-D-glutamyl-meso-2,6-diaminopimeloyl-D-alanyl-D-alanine; UDP-N-acetylmuramoyl-L-alanyl-D-gamma-glutamyl-6-carboxy-L-lysyl-D-alanyl-D-alanine in the cytoplasm. UDP-N-acetylmuramoylalanyl-D-glutamyl-2,6-diaminopimelate-D-alanyl-D-alanine ligase (EC 6.3.2.10), encoded by H2VFN8. KEGG R04617; MetaNetX MNXR139294.
- ATP; Adenosine 5'-triphosphate + L-Aspartate; L-Aspartic acid; 2-Aminosuccinic acid; L-Asp → ADP; Adenosine 5'-diphosphate + 4-Phospho-L-aspartate; L-4-Aspartyl phosphate in the cytoplasm. aspartate kinase (EC 2.7.2.4), encoded by Q5NLY3. KEGG R00480; MetaNetX MNXR96085.

Genes: Q5NQ98, Q5NMM9, Q5NLY3, Q5NPM9, Q5NQF0, Q5NQH2, Q5NM04, Q5NNL4, Q9Z661, Q9RNM2, H2VFN8, Q5NLD3, Q5NPL6